1-O-hexadecyl-sn-glycero-3-phosphocholine + acetyl-CoA = 1-O-hexadecyl-2-acetyl-sn-glycero-3-phosphocholine + CoA
Rhea reaction RHEA:37719

Left side:
- 1-O-hexadecyl-sn-glycero-3-phosphocholine [lysophosphatidylcholine O-16:0/0:0]: CHEBI:64496; formula C24H52NO6P, charge 0; SMILES CCCCCCCCCCCCCCCCOC[C@@H](O)COP(=O)([O-])OCC[N+](C)(C)C
- acetyl-CoA [acetyl-CoA(4−)]: CHEBI:57288; formula C23H34N7O17P3S, charge -4; SMILES CC(=O)SCCNC(=O)CCNC(=O)[C@H](O)C(C)(C)COP(=O)([O-])OP(=O)([O-])OC[C@H]1O[C@@H](n2cnc3c(N)ncnc32)[C@H](O)[C@@H]1OP(=O)([O-])[O-]
Right side:
- 1-O-hexadecyl-2-acetyl-sn-glycero-3-phosphocholine [2-O-acetyl-1-O-hexadecyl-sn-glycero-3-phosphocholine]: CHEBI:44811; formula C26H54NO7P, charge 0; SMILES CCCCCCCCCCCCCCCCOC[C@H](COP(=O)([O-])OCC[N+](C)(C)C)OC(C)=O
- CoA [coenzyme A(4−)]: CHEBI:57287; formula C21H32N7O16P3S, charge -4; SMILES CC(C)(COP(=O)([O-])OP(=O)([O-])OC[C@H]1O[C@@H](n2cnc3c(N)ncnc32)[C@H](O)[C@@H]1OP(=O)([O-])[O-])[C@@H](O)C(=O)NCCC(=O)NCCS
Reaction SMILES (left to right): CCCCCCCCCCCCCCCCOC[C@@H](O)COP(=O)([O-])OCC[N+](C)(C)C.CC(=O)SCCNC(=O)CCNC(=O)[C@H](O)C(C)(C)COP(=O)([O-])OP(=O)([O-])OC[C@H]1O[C@@H](N2C=NC3=C2N=CN=C3N)[C@H](O)[C@@H]1OP(=O)([O-])[O-]>>CCCCCCCCCCCCCCCCOC[C@H](COP(=O)([O-])OCC[N+](C)(C)C)OC(C)=O.CC(C)(COP(=O)([O-])OP(=O)([O-])OC[C@H]1O[C@@H](N2C=NC3=C2N=CN=C3N)[C@H](O)[C@@H]1OP(=O)([O-])[O-])[C@@H](O)C(=O)NCCC(=O)NCCS
Status: approved, chemically balanced.
Gene Ontology function: GO:0047192 1-alkylglycerophosphocholine O-acetyltransferase activity
Specific form of: a 1-O-alkyl-sn-glycero-3-phosphocholine + acetyl-CoA = a 1-O-alkyl-2-acetyl-sn-glycero-3-phosphocholine + CoA (RHEA:18461)

Enzymes curated in Swiss-Prot (8 proteins, 4 organisms):
- Homo sapiens (Human): LPCAT2, Lysophosphatidylcholine acyltransferase 2 (Q7L5N7; physiological direction left-to-right; experimental; PMID:17182612); LPCAT1, Lysophosphatidylcholine acyltransferase 1 (Q8NF37; physiological direction left-to-right; by similarity)
- Mus musculus (Mouse): Lpcat1, Lysophosphatidylcholine acyltransferase 1 (Q3TFD2; physiological direction left-to-right; experimental; PMID:18285344); Lpcat2, Lysophosphatidylcholine acyltransferase 2 (Q8BYI6; physiological direction left-to-right; experimental; PMID:17182612, PMID:18285344)
- Danio rerio (Zebrafish) (Brachydanio rerio): lpcat1, Lysophosphatidylcholine acyltransferase 1 (Q1LWG4; physiological direction left-to-right; by similarity); lpcat2, Lysophosphatidylcholine acyltransferase 2 (Q502J0; physiological direction left-to-right; by similarity)
- Rattus norvegicus (Rat): Lpcat2, Lysophosphatidylcholine acyltransferase 2 (P0C1Q3; physiological direction left-to-right; by similarity); Lpcat1, Lysophosphatidylcholine acyltransferase 1 (Q1HAQ0; physiological direction left-to-right; by similarity)

Literature: PMID:17182612, PMID:18285344
